# gabapentin
Type: synthetic organic, approved drug

Targets:
1. Kv7.3 [KCNQ3] (activator, activation; pEC50 8.3; human; PMID 30021858)
2. Kv7.5 [KCNQ5] (activator, activation, selective; pEC50 8.7; human; PMID 30021858)